MNXR155580: Diacylglycerol kinase(22:6(4Z,7Z,10Z,13Z,16Z,19Z)/20:4(5Z,8Z,11Z,14Z))

Reaction: 1,2-Diacyl-sn-glycerol(22:6(4Z,7Z,10Z,13Z,16Z,19Z)/20:4(5Z,8Z,11Z,14Z)) + ATP = 1-4,7,10,13,16,19-docosahexaenoyl-2-5,8,11,14-eicosatetraenoyl-sn-glycerol-3-phosphate + ADP
Not balanced or not checked.
Compounds:
- 1,2-Diacyl-sn-glycerol(22:6(4Z,7Z,10Z,13Z,16Z,19Z)/20:4(5Z,8Z,11Z,14Z)) (MNXM1091584; biggM:12dgr226n3204n6)
- ATP (MNXM3; chebi:30616), C10H12N5O13P3, charge -4, SMILES NC1=NC=NC2=C1N=CN2[C@@H]1O[C@H](COP(=O)([O-])OP(=O)([O-])OP(=O)([O-])[O-])[C@@H](O)[C@H]1O
- 1-4,7,10,13,16,19-docosahexaenoyl-2-5,8,11,14-eicosatetraenoyl-sn-glycerol-3-phosphate (MNXM1093591; biggM:pa226n3204n6)
- ADP (MNXM40333; chebi:456216), C10H12N5O10P2, charge -3, SMILES NC1=NC=NC2=C1N=CN2[C@@H]1O[C@H](COP(=O)([O-])OP(=O)([O-])[O-])[C@@H](O)[C@H]1O

The same reaction in each source database:
- BiGG DAGK_DHA_ARA_c (Diacylglycerol kinase(22:6(4Z,7Z,10Z,13Z,16Z,19Z)/20:4(5Z,8Z,11Z,14Z))): ADP C10H12N5O10P2 + H+ + 1-4,7,10,13,16,19-docosahexaenoyl-2-5,8,11,14-eicosatetraenoyl-sn-glycerol-3-phosphate = ATP C10H12N5O13P3 + 1,2-Diacyl-sn-glycerol(22:6(4Z,7Z,10Z,13Z,16Z,19Z)/20:4(5Z,8Z,11Z,14Z))
